IL4I1: pathway-derived functional interactions
Reactome functional interaction network. Organism: Homo sapiens.

- IL4I1 is acted on by [expression control] BATF, BCL11A, BCL3, CTCF, EGR1, EP300, GABPA, IRF4, MAX, MEF2A, MEF2C, NFKB1, NR2C2, NRF1, PAX5, PBX3, POU2F2, SP1, SPI1, SRF, STAT3, TCF12, USF1, USF2, WRNIP1, YY1, ZEB1.